Enteric Microbiota-Mediated Serotonergic Signaling in Pathogenesis of Irritable Bowel Syndrome
Enteric Microbiota-Mediated Serotonergic Signaling in Pathogenesis of Irritable Bowel Syndrome. Yoshiyuki Mishima, et al. Int J Mol Sci. 2021 Oct;22(19):10235. PMC8508930, F2

Influence of gut dysbiosis on serotonergic signaling in pathology of IBS. A dysbiotic condition with abundant microbial species that upregulate 5-HT pathway and/or diminished microbial groups that downregulate 5-HT signaling results in massive synthesis and hyperavailability of 5-HT through activating enterochromaffin (EC) cells and tryptophan hydroxylase 1 (TPH1), and decreasing expression of serotonin reuptake transport (SERT). Excessive 5-HT can induce low-grade mucosal inflammation, enhance visceral pain sensation, and promote GI motility, potentially leading to IBS-D development. In contrast, the other dysbiotic condition with decreased microbial species that upregulate 5-HT pathway and/or increased microbial groups that downregulate 5-HT signaling causes limited production of 5-HT, resulting in impaired GI motility. This condition may be associated with IBS-C or chronic constipation. Trp, L-tryptophan; IBS-D, diarrhea-predominant irritable bowel syndrome; IBS-C, constipation-predominant irritable bowel syndrome.
